Caption: The effects of butyrate and amino acid catabolites in healthy population and colon cancer population. Compared with protein anaerobic fermentation, butyrate fermentation in healthy individuals is the predominant process, exerting a beneficial influence on the host. In colon cancer patients, the butyrate fermentation pathway is absent or impaired, and protein anaerobic fermentation is dominant, which promotes cancer progression. The effect of H2S on colonocytes: When the concentration of H2S is low, mitochondria are effectively oxidized to thiosulfate (S2O32−), and oxygen consumption and ATP production are increased. When the concentration of H2S is too high and exceeds the detoxification capacity of the cell, cytochrome C oxidase activity is inhibited, resulting in a decrease in oxygen consumption and ATP production. High concentrations of intracytoplasmic H2S induces the expression of inflammation-related genes. Meanwhile, nitric oxide (NO) impairs the detoxification process of H2S and may exacerbate its harmful effects
Paper: A Review of Nutritional Regulation of Intestinal Butyrate Synthesis: Interactions Between Dietary Polysaccharides and Proteins. Meiyu Yuan, et al. Foods. 2025 Nov;14(21). PMC12607390, F3
Pathway figure: Effects of butyrate and amino acid catabolites in healthy population and colon cancer population
